Paper: PMC3086045
Pathway figure: The Biosynthetic Gene Cluster of Zorbamycin, a Member of the Bleomycin Family of Antitumor Antibiotics, from Streptomyces flavoviridis ATCC 21892
